Kinetic measurements of one enzymatic reaction
Lactococcus lactis subsp. lactis: tripeptide aminopeptidase (EC 3.4.11.4).
  - forward direction; rate law Michaelis-Menten; pH 7.5, 37 °C; concentration(Glycyl-glycyl-L-phenylalanine) 0.00167 to 0.0095 M, kcat 405 ± 44 s^-1, kcat/Km(Glycyl-glycyl-L-phenylalanine) 1.16e+05 M^-1 s^-1, Km(Glycyl-glycyl-L-phenylalanine) 0.0035 ± 0.00083 M, concentration(unknown compound) 0.002067 katal g^-1
  - forward direction; rate law Michaelis-Menten; pH 7.5, 37 °C; concentration(Glycyl-glycyl-L-phenylalanine) 0.00167 to 0.0095 M, Km(Glycyl-glycyl-L-phenylalanine) 0.00316 ± 0.00056 M, concentration(unknown compound) 0.002067 katal g^-1, kcat 425 ± 51 s^-1, kcat/Km(Glycyl-glycyl-L-phenylalanine) 1.34e+05 M^-1 s^-1, concentration(Zn2+) 0.001 M
  - forward direction; rate law Michaelis-Menten; pH 7.5, 37 °C; kcat/Km(Glycyl-glycyl-L-phenylalanine) 2.56e+05 M^-1 s^-1, Km(Glycyl-glycyl-L-phenylalanine) 0.00162 ± 0.00021 M, concentration(Glycyl-glycyl-L-phenylalanine) 0.00167 to 0.0095 M, concentration(unknown compound) 0.002067 katal g^-1, concentration(Co2+) 0.001 M, kcat 414 ± 9.1 s^-1
  - forward direction; rate law Michaelis-Menten; pH 7.5, 37 °C; Km(Glycyl-glycyl-L-phenylalanine) 0.00355 ± 0.00056 M, concentration(Glycyl-glycyl-L-phenylalanine) 0.00167 to 0.0095 M, kcat/Km(Glycyl-glycyl-L-phenylalanine) 6.8e+04 M^-1 s^-1, concentration(unknown compound) 0.002067 katal g^-1, kcat 241 ± 17 s^-1, concentration(Mn2+) 0.001 M

Reaction: H2O + Glycyl-glycyl-L-phenylalanine <-> Glycine + Glycyl-L-phenylalanine (SABIO-RK)